MNXR180658: Fatty acyl-CoA peroxisomal transport via ABC system (4:0)

Reaction: butanoyl-CoA [side 1] + H(+) [side 1] + ADP [side 1] + phosphate [side 1] = butanoyl-CoA [side 2] + ATP [side 1] + H2O [side 1]
Mass and charge balanced. Transport between compartments.
Compounds:
- butanoyl-CoA (MNXM1104300; chebi:57371), C25H38N7O17P3S, charge -4, SMILES CCCC(=O)SCCNC(=O)CCNC(=O)[C@H](O)C(C)(C)COP(=O)([O-])OP(=O)([O-])OC[C@H]1O[C@@H](N2C=NC3=C2N=CN=C3N)[C@H](O)[C@@H]1OP(=O)([O-])[O-]
- H(+) (MNXM1; mnx:PROTON), H, charge 1, SMILES [H+]
- ADP (MNXM40333; chebi:456216), C10H12N5O10P2, charge -3, SMILES NC1=NC=NC2=C1N=CN2[C@@H]1O[C@H](COP(=O)([O-])OP(=O)([O-])[O-])[C@@H](O)[C@H]1O
- phosphate (MNXM9; chebi:43474), HO4P, charge -2, SMILES [H]OP(=O)([O-])[O-]
- ATP (MNXM3; chebi:30616), C10H12N5O13P3, charge -4, SMILES NC1=NC=NC2=C1N=CN2[C@@H]1O[C@H](COP(=O)([O-])OP(=O)([O-])OP(=O)([O-])[O-])[C@@H](O)[C@H]1O
- H2O (WATER; mnx:WATER), H2O, charge 0, SMILES [H]O[H]

The same reaction in each source database:
- BiGG FA40COAabcp (Fatty acyl-CoA peroxisomal transport via ABC system (4:0)): ADP C10H12N5O10P2 [cytosol] + Butanoyl-CoA [cytosol] + H+ [cytosol] + Phosphate [cytosol] = ATP C10H12N5O13P3 [cytosol] + H2O H2O [cytosol] + Butanoyl-CoA [peroxisome]
- ModelSEED rxn34458 (fatty acyl-CoA peroxisomal transport via ABC system (4:0); R_FA40COAabcp; fatty acyl-CoA transport via ABC system (4:0)): H2O [inside] + ATP [inside] + Butyryl-CoA [outside] = ADP [inside] + Phosphate [inside] + H+ [inside] + Butyryl-CoA [inside]
